Regulon: sigD regulon
Organism: Mycobacterium tuberculosis H37Rv
Source: Abasy Atlas
Regulator gene: ECF RNA polymerase sigma factor SigD

Activated targets (2):
- sigB, RNA polymerase sigma factor SigB: strong evidence
- sigD, ECF RNA polymerase sigma factor SigD: strong evidence

Targets with no stated sign (1):
- PE22, PE family protein PE22: weak evidence
